# Pioglitazone
KEGG compound C07675

## Properties
- Formula: C19H20N2O3S
- Exact mass: 356.1195
- Mol weight: 356.44

## Comment
- Same as: D08378

## Cross-references
- CAS: 111025-46-8
- PubChem: 9877
- ChEBI: 8228
- J-GLOBAL: J866.288F
